Acarbose and validamycin biosynthesis in Xylella fastidiosa
Subsystem of Oliveira2022 - GSM Model of the Xylella fastidiosa’s_iMS508 (BioModels MODEL2205020002), a genome-scale metabolic model of Xylella fastidiosa. It holds 2 reactions and 2 genes.

- dTTP + D-Glucose 1-phosphate <=> Diphosphate + dTDP-glucose in the cytoplasmic. dTTP+D-Glucose1-phosphate<=>Diphosphate+dTDP-glucose (EC 2.7.7.24), encoded by B9J09_RS01150.
- dTDP-glucose => dTDP-4-oxo-6-deoxy-D-glucose + H2O in the cytoplasmic. dTDP-glucose=>dTDP-4-oxo-6-deoxy-D-glucose+H2O (EC 4.2.1.46), encoded by B9J09_RS01145.

Genes: B9J09_RS01145, B9J09_RS01150